Protein complexes predicted from mass spectrometry experiments, hu.MAP 3.0, confidence level 1 of 6 (1 is the highest)
Organism: Homo sapiens

Complex 05280.1: ARF6, MUC20
Complex 05281.1: PROZ, IP6K3
Complex 05282.1: ANKRD33B, HPCA, MAP3K10
Complex 05283.1: ANO5, MARCHF4
Complex 05284.1: UBR4, ABHD10, KCMF1
Complex 05285.1: TRO, NCAPH2
Complex 05286.1: ARFGAP2, ARFGAP3
Complex 05287.1: BFSP1, CCDC185
Complex 05288.1: IFNA8, OMA1
Complex 05289.1: BCAR3, NEDD9, CCDC25
Complex 05290.1: MRPL57, MRPL27, MRPL11
Complex 05291.1: GBX2, GBX1
Complex 05292.1: MAP3K7, UBOX5, DGKQ, UBXN1, TAB1, TAX1BP1, TAB3, TAB2, EMILIN1
Complex 05293.1: PABPC1L, GSPT2, MKRN2
Complex 05294.1: PAK3, EEF1AKMT2
Complex 05295.1: CIB2, PARD3B
Complex 05296.1: ZNF14, ZNF28, ZNF142, MAP3K1, ZNF485, ZNF420, PURG
Complex 05297.1: RFXAP, RFX5, RFX7, ANKRA2
Complex 05298.1: ZNF800, NMNAT1
Complex 05299.1: B4GAT1, FAR2
Complex 05300.1: PCDHGB4, PCDHGB3
Complex 05301.1: MBLAC2, AGTRAP, FLRT3
Complex 05302.1: KHNYN, TKT, AASDH
Complex 05303.1: CAPRIN1, G3BP2
Complex 05304.1: MSH5, PDE5A, TMEM41A
Complex 05305.1: INSIG1, CDH13
Complex 05306.1: AMD1, ZNF543, ZNF805, USP54, CLEC11A
Complex 05307.1: FBL, NAP1L2
Complex 05308.1: WDR62, RAF1, ARAF, PTOV1, AFAP1L1
Complex 05309.1: LPXN, PTPN12, PLEKHH1, R3HDM2, ZBTB12
Complex 05310.1: OAS2, GIMAP8
Complex 05311.1: H2AP, METTL16
Complex 05312.1: EPM2A, NHLRC1
Complex 05313.1: RBM12B, TECTB
Complex 05314.1: LIN7A, MPP2, HAGHL, PALS2
Complex 05315.1: SHC4, SHC3, NUAK2
Complex 05316.1: RBM25, JMJD6, PHRF1, PUF60
Complex 05317.1: PRAF2, HSD17B2, REEP5, DAZAP2, TMEM128, SCAMP4, MIMS2, GDE1
Complex 05318.1: ATP6V0C, KIAA2013, ATP6V0D2
Complex 05319.1: SAP18, GPATCH8
